AR C155858
Rattus norvegicus, Comparative Toxicogenomics Database, MeSH C546977

AR C155858 results in decreased activity of protein:
- Slc16a7 (PMID 19929853)

Interactions in context:
- AR C155858 binds to and results in decreased activity of SLC16A1 protein (PMID 19929853)
- AR C155858 inhibits the reaction [SLC16A1 protein results in increased transport of Lactic Acid] (PMID 19929853)

Effects on cell and tissue processes:
- AR C155858 inhibits the reaction [SLC16A1 protein results in increased plasma membrane lactate transport], in Erythrocytes (PMID 19929853)
- AR C155858 affects the reaction [4-hydroxybutyric acid affects regulation of respiratory system process] (PMID 25480120)
